Reaction: H2O + 6-beta-(1-Hydroxyethyl)-penicillanate <-> Substituted beta-amino acid (SABIO-RK)

Treponema pallidum: beta-lactamase (EC 3.5.2.6), TP_0574 (P29723). Source: A novel beta-lactamase activity from a penicillin-binding protein of Treponema pallidum and why syphilis is still treatable with penicillin (PMID 14747460).
  - H2O + 6-beta-(1-Hydroxyethyl)-penicillanate => Substituted beta-amino acid; rate law Michaelis-Menten; recombinant; pH 7.4, 22 °C; kcat 10.8 s^-1, Km(6-beta-(1-Hydroxyethyl)-penicillanate) 3.9e-06 M, kcat/Km(6-beta-(1-Hydroxyethyl)-penicillanate) 2.8e-06 ± 1.1e-06 M^-1 s^-1, concentration(6-beta-(1-Hydroxyethyl)-penicillanate) 2e-06 to 5e-05 M, concentration(unknown compound) 2e-08 M